Caption: Four different routes of nose-to-brain drug delivery through olfactory mucosa. (1) Extra-neuronal pathway (2). Intra-neuronal pathway (3). Transcellular pathway (4). Paracellular pathway. The drug has to pass tight junctions (marked with red arrows) such as ZO, CL, and OC to travel through the intercellular space. N2B delivery is a mixture of these different pathways. Abbreviations: ZO: zonula occludens; CL: claudin; OC occludin; SUS: sustentacular cells; OSN: olfactory sensory neuron; OEC: olfactory ensheathing cell; GOB: globose basal cells; HBC: horizontal basal cells; BG: Bowman’s gland; CP: cribriform plate; OB: olfactory bulb. Modified from [].
Paper: Nanotherapeutics for Nose-to-Brain Drug Delivery: An Approach to Bypass the Blood Brain Barrier. David Lee, et al. Pharmaceutics. 2021 Dec;13(12):2049. PMC8704573, F2
Pathway figure: Nanotherapeutics for Nose-to-Brain Drug Delivery: An Approach to Bypass the Blood Brain Barrier
